Organism: Homo sapiens

Regulation collected from pathway and interaction resources:
1. KIT (Mast/stem cell growth factor receptor Kit) acts on [this gene product] [Cui2007, HINT, HPRD, Lit-BM-17, NetPath, PhosphoPoint, SPIKE, Wang; PMID 21030588, 14707129, 24728074]
2. ACVR1 (Activin receptor type-1) acts on [this gene product] [HPRD, PhosphoPoint; PMID 15761153]
3. BMPR1B (Bone morphogenetic protein receptor type-1B) acts on [this gene product] [HPRD, PhosphoPoint; PMID 15761153]
4. INSR (Insulin receptor) acts on [this gene product] [HPRD, PhosphoPoint; PMID 11342531]
5. TGFBR1 (TGF-beta receptor type-1) acts on [this gene product] [HPRD, PhosphoPoint; PMID 15761153]
6. Signalling regulators without a cited paper, each activates [this gene product]: IFNA1 [Wang]
7. AR (Androgen receptor) regulates transcription of [this gene product] [HTRIdb; PMID 20610535]
8. Transcription factors without a cited paper, each regulates transcription of [this gene product]: STAT1 [KEGG, PAZAR, DoRothEA confidence A]
9. hsa-miR-17-5p targets the mRNA of [this gene product] [miRTarBase; PMID 24801601]
10. hsa-miR-203a-3p targets the mRNA of [this gene product] [miRTarBase; PMID 22917968]
11. hsa-miR-424-5p targets the mRNA of [this gene product] [miRTarBase, ncRDeathDB; PMID 23653113]
12. Binding partners, no direction known: PIK3R3 [HINT, Lit-BM-17; PMID 33961781, 25814554, 26186194]

Intercellular roles and location: intracellular
NetPath pathways: Kit Receptor

Target: SOCS6
Identifier: O14544
Protein name: Suppressor of cytokine signaling 6